2,5-dichlorophenol
Homo sapiens, Comparative Toxicogenomics Database, MeSH C056892

2,5-dichlorophenol results in increased expression of mRNA:
- CSF3, GNAS, SERPINE1 (PMID 38568856)

Effects on cell and tissue processes:
- [Phenols results in increased abundance of 2,5-dichlorophenol] which results in increased thelarche, in Breast (PMID 26335517)
